MNXR190838: D-carnitine outward transport (H+ antiport)

Reaction: PMF [side 1] + D-Carnitine [side 1] = PMF [side 2] + D-Carnitine [side 2]
Mass and charge balanced. Transport between compartments.
Compounds:
- PMF (MNXM01; mnx:PMF), H, charge 1, SMILES [H+]
- D-Carnitine (MNXM1102523; biggM:crn__D)

The same reaction in each source database:
- BiGG CRNDt2rpp (D-carnitine outward transport (H+ antiport)): D-Carnitine [cytosol] + H+ [cytosol] = D-Carnitine [periplasm] + H+ [periplasm]
